probable phenazine biosynthesis protein (phzB1, PA4211)

Organism: Pseudomonas aeruginosa PAO1
Location: Cytoplasmic
General function: phenazine biosynthetic process, antibiotic biosynthetic process